Organism: Homo sapiens

Steps in order:

Reaction 1: Unknown caspase cleaves NTRK3
Reaction: NTRK3 [plasma membrane] → NTRK3(32-495) [plasma membrane] + NTRK3(642-839) [cytosol] + NTRK3(496-641) [cytosol]
Catalyst: unidentified caspase [cytosol], cysteine-type endopeptidase activity (EC 3.4.22.-)
In the absence of ligand, NTRK3 (TRKC) is cleaved by an unknown caspase. CASP3 (caspase-3) cleaves NTRK3 in vitro, but CASP3 inhibitors do not prevent NTRK3 cleavage in live cells. CASP8 (caspase-8) is unable to cleave NTRK3 in vitro. A general caspase inhibitor prevents NTRK3 cleavage in live cells (Tauszig-Delamasure et al. 2007).
References, PMID: 17686986, 24034695
Leads to: step 2

Reaction 2: NTRK3(496-641) binds NELFB
Reaction: NELFB + NTRK3(496-641) → TRKC KF:COBRA1
Takes place in: cytosol
NTRK3(496-641), the NTRK3 (TRKC) killer fragment (KF) binds to NELFB in the cytosol. NELFB (COBRA1) is known as a negative regulator of transcriptional elongation and a BRCA1 co-factor. NELFB is predominantly nuclear but is also found outside of the nucleus (Ichim et al. 2013).
Where:
  TRKC KF:COBRA1 = complex of NELFB, NTRK3(496-641)
References, PMID: 24034695
Leads to: step 3

Reaction 3: NTRK3(496-641):NELFB translocates to mitochondrion
Reaction: TRKC KF:COBRA1 [cytosol] → TRKC KF:COBRA1 [mitochondrial outer membrane]
The complex of the NTRK3 (TRKC) killer fragment (KF) and NELFB (COBRA1) translocates to the mitochondrial outer membrane (Ichim et al. 2013).
References, PMID: 24034695
Leads to: step 4

Reaction 4: BAX activation is stimulated by NTRK3(495-641) and NELFB
Reaction: BAX [cytosol] → BAX [mitochondrial outer membrane]
Positive regulators: TRKC KF:COBRA1 [mitochondrial outer membrane]
The complex of NTRK3 (TRKC) killer fragment (KF) and NELFB (COBRA1) stimulates BAX activation through an unknown mechanism. This is followed by BAX-dependent cytochrome C release and apoptosome-dependent cell death (Ichim et al. 2013).
References, PMID: 24034695

Members (3): BAX, NELFB, NTRK3

Name of the pathway: NTRK3 as a dependence receptor
Reactome R-HSA-9603505; GO: positive regulation of extrinsic apoptotic signaling pathway in absence of ligand (GO:2001241)

Parent pathway: Signaling by NTRK3 (TRKC)

When neuronal cells are deprived of the NTRK3 (TRKC) ligand NTF3 (NT-3), NTRK3 functions as a dependence receptor, promoting apoptosis. The pro-apoptotic activity of NTRK3 is implicated in proper nervous system development, by dictating the number of surviving sensory neurons (Tauszig-Delamasure et al. 2007). In the absence of its ligand, NTRK3 undergoes caspase-dependent cleavage (Tauszig-Delamasure et al. 2007), resulting in release of the NTRK3 killer fragment (KF). The NTRK3 KF, in complex with NELFB (COBRA1), inserts into the mitochondrial membrane, promoting cytochrome c release and apoptosome-mediated apoptosis (Ichim et al. 2013).
References, PMID: 17686986, 24034695